Organism: Anaeromyxobacter dehalogenans (strain 2CP-C)

Sub-pathway: L-seryl-tRNA(Sec) from L-serine and tRNA(Sec)
Step 1 of 1: Serine--tRNA ligase, gene serS (Adeh_3853), UniProt Q2IGB1, EC 6.1.1.11
  tRNA(Ser) + L-serine + ATP = L-seryl-tRNA(Ser) + AMP + diphosphate + H(+) [RHEA:12292]
  tRNA(Sec) + L-serine + ATP = L-seryl-tRNA(Sec) + AMP + diphosphate + H(+) [RHEA:42580]
  Location: Cytoplasm
  Function: Catalyzes the attachment of serine to tRNA(Ser). Is also able to aminoacylate tRNA(Sec) with serine, to form the misacylated tRNA L-seryl-tRNA(Sec), which will be further converted into selenocysteinyl-tRNA(Sec).
  Evidence for the pathway: by sequence model

Pathway: selenocysteinyl-tRNA(Sec) biosynthesis (aminoacyl-trna biosynthesis) in Anaeromyxobacter dehalogenans (strain 2CP-C).
